Il3ra: innate immunity interactions
Curated in InnateDB. Organism: Mus musculus.

Il3ra physically interacts with Csf2rb (physical interaction). coimmunoprecipitation, pro-B cell, peripheral blood, PMID 15988755
Il3ra physically interacts with Jak1 (physical interaction). coimmunoprecipitation, pro-B cell, peripheral blood, PMID 15988755
Il3ra physically interacts with Jak2 (physical interaction). coimmunoprecipitation, pro-B cell, peripheral blood, PMID 15988755